Intracellular Signalling Through Histamine H2 Receptor and Histamine
Source: PathBank, through Pathway Commons. Organism: Homo sapiens.
Genes (11): ADCY2, GNAS, GNB1, GNGT1, HRH2, PPP1CA, PRKACB, PRKAR1A, PRKAR1B, PRKAR2A, PRKAR2B
Small molecules (5): 3',5'-cyclic AMP; ATP; diphosphate(4-); histamine; phosphate(3-)
These relations were computed from reaction records, so a cited paper may support only one of the underlying steps.

Binary relations derived from the pathway's reactions:
ADCY2 changes the state of PRKAR1A, PRKAR1B, PRKAR2A, PRKAR2B [PMID 1677768, 2001286, 2114169, 3104109, 6328915, 7589461 and 23 more].
GNAS changes the state of PRKAR1A, PRKAR1B [PMID 1677768, 2001286, 2114169, 3104109, 6328915, 7589461 and 26 more]; PRKAR2A, PRKAR2B [PMID 1677768, 2001286, 2114169, 3104109, 6328915, 7589461 and 23 more].
ATP is consumed under control of ADCY2 [PMID 7814360, 12834807, 14734786]; GNAS.
ATP is used to produce 3',5'-cyclic AMP [PMID 6285339, 7814360, 12724328, 12834807, 14734786, 15521361]; diphosphate(4-).
ADCY2 controls production of 3',5'-cyclic AMP [PMID 7814360, 12834807, 14734786]; diphosphate(4-).
GNAS controls production of 3',5'-cyclic AMP [PMID 11895442, 12724320, 15598656]; diphosphate(4-).
Each of PPP1CA, PRKACB controls production of phosphate(3-).
HRH2 controls transport of the chemical histamine.
PRKACB controls transport of the chemical 3',5'-cyclic AMP.
Found in complexes with one another: GNAS, GNB1, GNGT1 [PMID 9739091, 15782186, 25733868].